Reaction: H2O + 2-Oxosuccinamate <-> NH3 + Oxaloacetate (SABIO-RK)

Arabidopsis thaliana: omega-amidase (EC 3.5.1.3), NLP3 (Q8RUF8). Source: Identification and characterization of omega-amidase as an enzyme metabolically linked to asparagine transamination in Arabidopsis (PMID 24461228).
  - H2O + 2-Oxosuccinamate => NH3 + Oxaloacetate; recombinant; pH 8.5, 30 °C; Vmax/Km(2-Oxosuccinamate) 0.128 ± 0.001 katal M^-1 g^-1, Km(2-Oxosuccinamate) 0.00613 ± 3e-05 M, concentration(2-Oxosuccinamate) 0.001 to 0.01 M, Vmax 0.000785 ± 8e-06 katal g^-1, concentration(unknown compound) 0.01 mg/ml